Automatic matches of the figure's words to Homo sapiens gene names (unchecked): EGFR, SRC, E2F1, CDC25A, BCL2

Caption: Scheme of the molecular mechanisms that systematic exposure to cigarette smoke can influence during carcinogenesis of the mammary gland. Different components of cigarette smoke can induce mechanisms, at transcriptional level, that promote the expression of anti-apoptotic and mitotic checkpoints genes. Solid lines indicate a mechanism or pathway established experimentally. Dashed lines indicate a mechanism or pathway not determined yet. Arrowheads indicate upregulation and flattened heads indicate downregulation
Paper: Effects of the lifestyle habits in breast cancer transcriptional regulation. Marco Allán Pérez-Solis, et al. Cancer Cell Int. 2016;16:7. PMC4752785, F3
Pathway figure: Scheme of the molecular mechanisms that systematic exposure to cigarette smoke can influence during carcinogenesis of the mammary gland
